Caption: Model of the signaling responses in roots under ammonium (NH4 +) toxicity. Long-term waterlogging partitions soil into two layers: a thin surface oxide layer (usually ≤10 mm thick) and a lower reducing layer. Upon application of ammonium-based fertilizers, the NH4 +/NO3 - ratio in the reducing layer’s soil solution can hit 10:1. In chronically flooded soils, this ratio may surpass 30:1. Excess NH4 + restrains primary root growth by inhibiting meristem-cell proliferation at the root apex and by reducing cell size. The VTC1 and LPR2 genes are crucial; VTC1-mediated GDP-mannose synthesis affects protein glycosylation, and LPR2-regulated Fe accumulation impairs root growth. NUDX9 and DPMS1 are also involved in the GDP-mannose pathway. AMTs, CIPK23, AUX1, and WRKY23 play roles, though the function of auxin is controversial. Long-term NH4 + exposure suppresses lateral root formation systemically via shoot-derived signals involving ethylene and AUX1. Additionally, the CAP1 gene, related to vacuolar ammonium compartmentation, affects root hair sensitivity to high NH4 +
Paper: Ion toxicity in waterlogged soils: mechanisms of root response and adaptive strategies. Lin Zhang, et al. Front Plant Sci. 2025;16(NA). PMC12394171, F1
Pathway figure: The signaling responses in roots under ammonium (NH4 +) toxicity
